Caption: Schematic diagram of the biosynthetic pathway for anthocyanins, caffeoylquinates, and other major phenolic derivatives in potato tuber. Enzymes abbreviated are as follows: ADH, arogenate dehydrogenase; ADT, arogenate dehydratase; AGMT, anthocyanidin-glycoside-3′-O-methyl transferase; AS, anthocyanin synthase; CHI, chalcone isomerase; CHS, chalcone synthase; C4H, cinnamate-4-hydroxylase; 4CL, 4-coumarate ligase; CM, chorismate mutase; DFR, dihydroflavonol reductase; F3H, flavonone-3-hydroxylase; F5H, ferulate 5-hydroxylase; F3′H, flavonoid-3′-hydroxylase; F3′5′H, flavonoid-3′,5′-hydroxylase; FLS, flavonol synthase; HCT, hydroxycinnamoyl-CoA:shikimate hydroxycinnamoyl transferase; HQT, hydroxycinnamoyl-CoA quinate hydroxycinnamoyl transferase; PAL, phenylalanine ammonia lyase; PDH, prephenate dehydratase; PHT, putrescine N-hydroxycinnamoyl transferase. For simplicity, only anthocyanidins and not glycosylated anthocyanins are shown. The enzymes involved in anthocyanin glycosylation (A3GT, anthocyanidin-3-O-glycosyl transferase, A5GT, anthocyanidin-5-O-glycosyl transferase, and GFG, UDP-glucose 3-O-flavonoid glucosyltransferase) are not shown due to space limitations. AGA (anthocyanidin-3′-O-glycoside-6′-O-acyl transferase) which decorates anthocyanin glycosides with hydroxycinnamoyl groups is also not represented. The steps required for anthocyanidin synthesis are highlighted in the shaded box.
Paper: Flavonoid profiling and transcriptome analysis reveals new gene–metabolite correlations in tubers of Solanum tuberosum L. Cecil Stushnoff, et al. J Exp Bot. 2010 Feb;61(4):1225-1238. PMC2826661, Fig. 1
Pathway figure: Biosynthetic pathway for anthocyanins, caffeoylquinates, and other major phenolic derivatives in potato tuber
